Organism: Homo sapiens

Complexes listed under this subunit:
1. [this subunit] x2 [PDB; PDB:4phj, PDB:4wq3, PDB:4phk, PDB:4phm, PDB:5d69, PDB:4wq2]
2. M-Calpain complex: [this subunit], CAPN2 [ComplexPortal, PDB; PMID 21849499, 10639123, 21864727, 14755292, 9271093, 22711986; PDB:1kfu, PDB:1kfx]
3. Calpain 1: [this subunit], CAPN1 [CORUM, ComplexPortal, SPIKE, hu.MAP; PMID 21849499, 16411745, 10639123, 21864727, 8886026, 14755292, 9271093, 22711986]

Subunit: CAPNS1